Capsule polysaccharide biosynthesis in Streptococcus agalactiae serotype V (strain ATCC BAA-611 / 2603 V/R)

Class: Capsule biogenesis

Member: Tyrosine-protein phosphatase CpsB, gene cpsB (SAG1174), UniProt P0A364, EC 3.1.3.48
  O-phospho-L-tyrosyl-[protein] + H2O = L-tyrosyl-[protein] + phosphate [RHEA:10684]
  Cofactors: Mn(2+)
  Function: Dephosphorylates CpsD. Involved in the regulation of capsular polysaccharide biosynthesis (By similarity).
Member: Capsular polysaccharide biosynthesis protein CpsC, gene cpsC (SAG1173), UniProt P59221
  Location: Cell membrane; Multi-pass membrane protein
  Function: Required for CpsD phosphorylation. Involved in the regulation of capsular polysaccharide biosynthesis. May be part of a complex that directs the coordinated polymerization and export to the cell surface of the capsular polysaccharide (By similarity).
Member: Tyrosine-protein kinase CpsD, gene cpsD (SAG1172), UniProt Q9AFI1, EC 2.7.10.2
  L-tyrosyl-[protein] + ATP = O-phospho-L-tyrosyl-[protein] + ADP + H(+) [RHEA:10596]
  Regulation: Dephosphorylated and activated by CpsB.
